Pathway: glycerophospholipid metabolism
Organism: Cupriavidus pinatubonensis (strain JMP 134 / LMG 1197) (Cupriavidus necator (strain JMP 134))

Class: Membrane lipid metabolism

Member: Glycerol-3-phosphate dehydrogenase [NAD(P)+], gene gpsA (Reut_A0308), UniProt Q476J3, EC 1.1.1.94
  dihydroxyacetone phosphate + NADH + H(+) => sn-glycerol 3-phosphate + NAD(+) [RHEA:11092]
  dihydroxyacetone phosphate + NADPH + H(+) => sn-glycerol 3-phosphate + NADP(+) [RHEA:11096]
  Location: Cytoplasm
  Evidence for the pathway: by sequence model
